# hdeAB-yhiD

Organism: Escherichia coli K-12 MG1655
Source: RegulonDB 14.5
Location: 3655255-3656740, reverse strand
Promoter sequences: the transcription start is the capital letter

Genes in order:
1. hdeA (b3510): periplasmic acid stress chaperone HdeA
2. hdeB (b3509): periplasmic acid stress chaperone HdeB
3. yhiD (b3508): inner membrane protein YhiD

Transcription units:
- yhiD. Weak evidence.
- hdeA, hdeB, yhiD, from promoter hdeAp2 (sigma38), start -51 from hdeA, sequence tctgattttgatattttccatcaacatgacatatacagaaaaccaggttataacctcagtGtcgaaattgattcgtgacgg; activated by GadE, RcsB-phosphorylated, GadW, GadX, PhoP-phosphorylated, TorR-Pasp, ppGpp; repressed by FliZ, GadW, GadX, Lrp-L-leucine, H-NS, MarA. Strong evidence, PMID 12730179, 8455549, 7854117, 17026754, 31186337, 20470880, 32385082, 15716429, 21571995, 18083817, 23274360, 16204188, 33072717.
- hdeA, hdeB, yhiD, from promoter hdeAp (sigma70), start -51 from hdeA, sequence tctgattttgatattttccatcaacatgacatatacagaaaaccaggttataacctcagtGtcgaaattgattcgtgacgg; activated by GadW, GadX, GadE, PhoP-phosphorylated, RcsB-phosphorylated, TorR-Pasp, ppGpp; repressed by GadX, GadW, FliZ, MarA, H-NS, Lrp-L-leucine. Strong evidence, PMID 12730179, 8455549, 7854117, 17026754, 31186337, 20470880, 32385082, 15716429, 21571995, 18083817, 23274360, 16204188, 33072717.
